Thermodynamics of the reactions of ATP citrate(pro-3S)-lyase (EC 4.1.3.8), NIST TECRDB

ATP(aq) + citrate(aq) + CoA(aq) = ADP(aq) + phosphate(aq) + acetyl-CoA(aq) + oxaloacetate(aq)
  Plowman K.M.; Cleland W.W.; J. Biol. Chem.; 242 4239 (1967). Method: radioactivity and paper chromatography. Buffer: Tris + HCl.
  - K' 1.2, T 298.15 K, pH 8.1, rating C